gap junction alpha-9 protein
KEGG ortholog K07618
Symbol: GJA9

Functional classification:
  KEGG Orthology (KO) > Not Included in Pathway or Brite > Unclassified: signaling and cellular processes > Structural proteins

Genes in model organisms:
  Homo sapiens (human): GJA9
  Danio rerio (zebrafish): gja9a

References:
  Sohl G et al. Expression of connexin genes in the human retina. BMC Ophthalmol 10:27 (2010) PMID:20979653
  Cruciani V and Mikalsen SO. The vertebrate connexin family. Cell Mol Life Sci 63:1125-40 (2006) PMID:16568237
